CHST12 (carbohydrate (chondroitin 4) sulfotransferase 12)
Signalling relations curated in SPIKE. Organism: Homo sapiens.

Interacts with: UGGT1 (Y2H) [PMID 17145710, 17353931]